Organism: Homo sapiens
General function: Involved in Rho guanyl-nucleotide exchange factor activity
Specific function: Rho-guanine nucleotide exchange factor that activates RAC1. Plays a role in the response to class 3 semaphorins and remodeling of the actin cytoskeleton
Domains: PH (PF00169), FERM_M (PF00373), RhoGEF (PF00621), FA (PF08736), FERM_C (PF09380), FERM_N (PF09379)

## Associated metabolites
Guanosine triphosphate; Guanosine diphosphate; Guanosine monophosphate

## Gene Ontology
Component: non-membrane-bounded organelle; cell part; intracellular part; cytoplasm; extrinsic to membrane; intracellular non-membrane-bounded organelle; organelle; cytoskeleton; intracellular; membrane part
Function: small gtpase regulator activity; nucleoside-triphosphatase regulator activity; gtpase regulator activity; cytoskeletal protein binding; ras guanyl-nucleotide exchange factor activity; rho guanyl-nucleotide exchange factor activity; binding; protein binding; enzyme regulator activity
Process: regulation of cell communication; regulation of rho protein signal transduction; regulation of ras protein signal transduction; biological regulation; regulation of biological process; regulation of small gtpase mediated signal transduction; regulation of signal transduction; regulation of cellular process

## References
PMID 15815621, PMID 15489334, PMID 18669648, PMID 19413330, PMID 17974005, PMID 9872452

Protein: FERM, RhoGEF and pleckstrin domain-containing protein 2 (gene FARP2, UniProt O94887, HMDBP11476, locus 2q37.3); also called FERM domain including RhoGEF, FIR, PH domain-containing family C member 3, Pleckstrin homology domain-containing family C member 3